2,4-Dinitrotoluene degradation pathway (EAWAG Biocatalysis/Biodegradation Database)

2,4-Dinitrotoluene is an industrial compound used in the production of azo dyes, munitions and plastics. Its wide-spread use, and the fact it is a possible carcinogen, mean it is important to understand is microbial degradation to know its propensities for bioremediation. Two identical biodegradation pathways, involving dixoxygenation, nitro group cleavage, and ring cleavage, have been identified in Burkholderia cepacia and Hydrogenophaga palleronii (Johnson et al., 2002).
In an alternative pathway, initiated by Pseudomonas aeruginosa, nitro groups are reduced into amines, potentially ending with 2,4-diaminotoluene (Noguera et al., 1996). Ochrobactrum anthropi and Thielevia sp. can degrade this last compound, but the pathway(s) are not known (Kim et al., 2002). A possible alternative or continuation of this pathway involves acetylation of the amine groups leading to 2,4-diacetamidetoluene (not shown).
Organisms known to start this pathway: Burkholderia cepacia R34; Hydrogenophaga palleronii; Ochrobactrum anthropi; Pseudomonas aeruginosa; Thielevia sp..

Reactions in order from the starting compound:
1. 2,4-Dinitrotoluene + NADH + O2 => 4-Methyl-5-nitrocatechol + NAD+ + NO2-; catalysed by 2,4-dinitrotoluene dioxygenase (EC 1.14.12.-); rule bt0042: 1-Nitro-2-unsubstituted aromatic to vic-Dihydroxyaromatic; reference: Johnson GR, Jain RK, Spain JC. J Bacteriol (2002) 184(15): 4219-32.
2. 2,4-Dinitrotoluene + 3NAD(P)H + 3H+ => 2-Amino-4-nitrotoluene + 3NAD(P)+ + 2H2O; catalysed by NAD(P)H nitroreductase (EC 1.7.1.-); rule bt0080: Nitroaromatic to Aminoaromatic; reference: Noguera DR, Freedman DL. Appl Environ Microbiol (1996) 62(7): 2257-2263.
3. 2,4-Dinitrotoluene + 3NAD(P)H + 3H+ => 4-Amino-2-nitrotoluene + 3NAD(P)+ + 2H2O; catalysed by NAD(P)H nitroreductase (EC 1.7.1.-); rule bt0080: Nitroaromatic to Aminoaromatic; reference: Noguera DR, Freedman DL. Appl Environ Microbiol (1996) 62(7): 2257-2263.
4. 4-Methyl-5-nitrocatechol + NADP+ + 1/2O2 => 2-Hydroxy-5-methylquinone + NADPH + NO2-; catalysed by 4-methyl-5-nitrocatechol monooxygenase (EC 1.13.12.-); rule bt0400: 1-Nitro-4-hydroxybenzenoid to 1,4-Benzoquinone derivative; reference: Johnson GR, Jain RK, Spain JC. J Bacteriol (2002) 184(15): 4219-32.
5. 2-Amino-4-nitrotoluene + 3NAD(P)H + 3H+ => 2,4-Diaminotoluene + 3NAD(P)+ + 2H2O; catalysed by NAD(P)H nitroreductase (EC 1.7.1.-); rule bt0080: Nitroaromatic to Aminoaromatic; reference: Noguera DR, Freedman DL. Appl Environ Microbiol (1996) 62(7): 2257-2263.
6. 4-Amino-2-nitrotoluene + 3NAD(P)H + 3H+ => 2,4-Diaminotoluene + 3NAD(P)+ + 2H2O; catalysed by NAD(P)H nitroreductase (EC 1.7.1.-); rule bt0080: Nitroaromatic to Aminoaromatic; reference: Noguera DR, Freedman DL. Appl Environ Microbiol (1996) 62(7): 2257-2263.
7. 2-Hydroxy-5-methylquinone + NADH + H+ => 2,4,5-Trihydroxytoluene + NAD+; catalysed by 2-hydroxy-5-methylquinone reductase (EC 1.1.1.-); rule bt0107: 1,4-Benzoquinone derivative to 1,4-Dihydroxybenzenoid; reference: Johnson GR, Jain RK, Spain JC. J Bacteriol (2002) 184(15): 4219-32.
8. 2,4-Diaminotoluene => Carbon Dioxide; catalysed by no enzyme named; reference: Kim MN, Jang JC, Lee IM, Lee HS, Yoon JS. J Environ Sci Health B (2002) 37(1): 53-64.
9. 2,4,5-Trihydroxytoluene + O2 => cis,cis-2,4-Dihydroxy-5-methyl-6-oxo-2,4-hexadienoate; catalysed by trihydroxytoluene oxygenase (EC 1.13.11.-); reference: Johnson GR, Jain RK, Spain JC. J Bacteriol (2002) 184(15): 4219-32.
10. cis,cis-2,4-Dihydroxy-5-methyl-6-oxo-2,4-hexadienoate + H2O => Methylmalonate semialdehyde + Pyruvic Acid; catalysed by 2,4-dihydroxy-5-methyl-6-oxo-2,4-hexadienoate hydrolase (EC 3.7.1.-); reference: Johnson GR, Jain RK, Spain JC. J Bacteriol (2002) 184(15): 4219-32.

Text map:
             2,4-Dinitrotoluene                                 2,4-Dinitrotoluene
          Burkholderia cepacia R34                            Pseudomonas aeruginosa
         Hydrogenophaga palleronii                                     / \
                     |                                                /   \
                     |                                               /     \
                     | 2,4-dinitrotoluene                  NAD(P)H  /       \  NAD(P)H
                     | dioxygenase                  nitroreductase /         \ nitroreductase
                     |                                            /           \
                     v                                           v             v
          4-Methyl-5-nitrocatechol                         2-Amino-4-       4-Amino-2-
                     |                                    nitrotoluene     nitrotoluene
                     |                                              \       /
                     | 4-methyl-5-nitrocatechol              NAD(P)H \     / NAD(P)H
                     | monooxygenase                  nitroreductase  \   /  nitroreductase
                     |                                                 \ /
                     v                                                  v
	 2-Hydroxy-5-methylquinone                             2,4-Diaminotoluene
                     |                                        Ochrobactrum anthropi
                     |                                            Thielevia sp.
                     | 2-hydroxy-5-methylquinone                        |
                     | reductase                                        |
                     |                                                  v A
                     v                                                  |
	  2,4,5-Trihydroxytoluene                                       |
                     |                                                  v
                     |                                                 CO2
                     | 2,4,5-trihydroxytoluene
                     | dioxygenase
                     |
                     v
      cis,cis-2,4-Dihydroxy-5-methyl-
           6-oxo-2,4-hexadienoate
                     |
                     |
                     | cis,cis-2,4-dihydroxy-5-methyl-
                     | 6-oxo-2,4-hexadienoate hydrolase
                     |
                     v
       Methylmalonate semialdehyde
                     |
                     |
                     |
                     |
                     v
               Intermediary
                Metabolism
                  (KEGG)